Organism: Arabidopsis thaliana
Source: ATRM (Arabidopsis Transcriptional Regulatory Map)

Activated targets (3):
- ERF1 (AT3G23240), ethylene response factor 1: PMID 16682641, 15181103, 11359609, 15489282, 12045274
- PORB (AT4G27440), protochlorophyllide oxidoreductase B: PMID 19948955
- PORA (AT5G54190), protochlorophyllide oxidoreductase A: PMID 19948955

Repressed targets (1):
- EDS16 (AT1G74710), ADC synthase superfamily protein: PMID 19717619

Regulon: EIL1 regulon
Regulator gene: AT2G27050, ETHYLENE-INSENSITIVE3-like 1
